raspberry ketone biosynthesis

Organisms with evidence: Rheum palmatum, Rubus idaeus
Source: PlantCyc 17.0

Identifier: PWY-5393
Pathway class: Polyketide Biosynthesis
Expected taxonomic range: Eukaryota
References: PMID 16478225, 10554227, 10552430, 12514017, 16593321, 15898497, 15862604, 16637681, 15026059, 11389739, 12724310

Summary:
General background: Raspberry ketone (p-hydroxybutanone) is the key metabolite among 230 volatile compounds that determine the bouquet of raspberry. In contrast to the complex mixture of other aromas that alter rapidly if the composition of their multiple compounds is not maintained raspberry ketone is the single dominant volatile that defines raspberry aroma [PMID 16478225]. Raspberry ketone is a sought-after aroma that is widely used in the food industry for flavor beverages and dairy products. However, the natural occurrence of this compound in plants is low, between 1 to 17 ug/100g FW and may cost up to $10.000/kg [PMID 12514017]. In addition, the natural product and not adulterations of that food additive increases appeal and value for commercial purposes [PMID 10554227]. Although occurring only in low concentrations raspberry ketone and glucosidic derivatives have been found across the plant kingdom [PMID 10552430] as well as in fungi [PMID 12514017] and insects [PMID 16593321]. It biological functions are manifold such as acting as olfactory stimulant [PMID 15898497] but raspberry ketone and derivatives also exert anti-obese actions and alter the lipid metabolism [PMID 15862604] [PMID 16637681] and showed growth inhibition and antifeedant activity [PMID 15026059]. About the pathway: The pathway towards raspberry ketone is a short sequence of two enzymatic conversions. Benzalacetone synthase (BST), a chalcone synthase-like enzyme, catalyzes the one-step decarboxylative condensation of p-coumaroul-CoA and malonyl-CoA to p-hydroxybenzalacetone. This step is considered rate-limiting. The enzyme has been isolated, cloned and characterized [PMID 15026059] [PMID 11389739] [PMID 12724310] and found to be different from the closely related chalcone synthase (CHS) and stilbene synthase (STS). The second step in the pathway converts p-hydroxyacetone to raspberry ketone (p-hydroxybutanone). The NADPH-dependent enzyme activity that reduces the double bond in the side chain of p-hydroxybenzalacetone has been found in crude extracts of raspberry berries and cell cultures. However, the cloning and enzymatic characterization of this enzyme remains to be accomplished.

Steps:
1. H+ + (E)-4-coumaroyl-CoA + malonyl-CoA + H2O => 4-hydroxybenzalacetone + CO2 + coenzyme A (EC 2.3.1.212; RXN-8458)
   enzyme: benzalacetone synthase [Rheum palmatum], encoded by G-9747; evidence: PMID 11389739, 12724310. Note: The cDNA encoding benzalacetone synthase (BAS) was cloned and sequenced from young leaves of Rheum palmatum. The molecular function of this novel chalcone synathase (CHS)-related polyketide synthase to catalyze the decarboxylative condensation of p-coumaroyl-CoA and malonyl-CoA to form p-hydroxybenzalacetone has been confirmed by in vitro testing of recombinant protein expressed in E. coli. In contrast to CHS benzalacetone synthase expressed much narrower substrate specificity. BAS also lacks the active site Phe-215 which has been shown to be vital for CHS activity. In addition, BAS changed its catalytic activity under acidic conditions forming preferably triketide pyrone, hence acting as a bisnoryangonin synthase.
   enzyme: benzalacetone synthase [Rubus idaeus], gene not recorded; activated by 2-sulfanylethan-1-ol; inhibited by glutathione; evidence: PMID 12226219. Note: The enzyme catalyzing the decarboxylative condensation of p-coumaroyl-CoA and malonyl-CoA to form p-hydroxybenzalacetone has been partially purified from berries of raspberry (Rubus idaeus). Assessing the substrate specificity and effects of inhibitors it was concluded that benzalacetone synthase (BST) represents a unique enzyme and differs from the closely related enzymes chalcone synthase (CHS) and stilbene synthase (STS) that also operate in this plant.
2. H+ + 4-hydroxybenzalacetone + NADPH => 4-hydroxyphenylbutan-2-one + NADP+ (EC 1.3.1; RXN-8459)
   enzyme: benzalacetone reductase [Rubus idaeus], gene not recorded. Note: The enzyme activity that reduces the double-bond in the side chain of p-hydroxybenzalacetone forming raspberry ketone (p-hydroxyphenylbutan-2-one - pHPB) has been identified in crude protein extract from ripe berries and corresponding cell cultures of raspberry (Rubus idaeus). The reaction was NADPH dependent which could not be replaced by NADH.

Genes (1): G-9747
